DUMP biosynthesis in Gloeobacter violaceus (strain ATCC 29082 / PCC 7421)

Class: Pyrimidine metabolism

Sub-pathway: dUMP from dCTP (dUTP route)
Step 2 of 2: Deoxyuridine 5'-triphosphate nucleotidohydrolase, gene dut (glr1465), UniProt Q7NKL2, EC 3.6.1.23
  dUTP + H2O = dUMP + diphosphate + H(+) [RHEA:10248]
  Cofactors: Mg(2+)
  Evidence for the pathway: by sequence model
